all-trans-heptaprenyl-diphosphate diphosphate-lyase (cyclizing, tetraprenyl-beta-curcumene-forming)
KEGG reaction R10009

[Equation]
all-trans-Heptaprenyl diphosphate <=> Tetraprenyl-beta-curcumene + Diphosphate

[Compounds]
Diphosphate (C00013, H4P2O7)
all-trans-Heptaprenyl diphosphate (C04216, C35H60O7P2)
Tetraprenyl-beta-curcumene (C20276, C35H56)

[Substrate-product pairs]
all-trans-Heptaprenyl diphosphate / Tetraprenyl-beta-curcumene (RC02994)

[Enzymes]
tetraprenyl-beta-curcumene synthase (EC 4.2.3.130)

[Orthologs]
tetraprenyl-beta-curcumene synthase (ytpB, K16188)

[Cross-references]
RHEA: 33126
